Reaction: adenosine 3',5'-bisphosphate + Taurocholic acid 3-sulfate = taurocholate + 3'-phosphoadenylyl sulfate + H(+)
Mass and charge balanced.
Compounds:
- adenosine 3',5'-bisphosphate (MNXM1103458; chebi:58343), C10H11N5O10P2, charge -4, SMILES NC1=NC=NC2=C1N=CN2[C@@H]1O[C@H](COP(=O)([O-])[O-])[C@@H](OP(=O)([O-])[O-])[C@H]1O
- Taurocholic acid 3-sulfate (MNXM1137664; chebi:166740), C26H45NO10S2, charge 0, SMILES C[C@H](CCC(=O)NCCS(=O)(=O)O)[C@H]1CC[C@H]2[C@@H]3[C@H](O)C[C@@H]4C[C@H](OS(=O)(=O)O)CC[C@]4(C)[C@H]3C[C@H](O)[C@]12C
- taurocholate (MNXM1104296; chebi:36257), C26H44NO7S, charge -1, SMILES C[C@H](CCC(=O)NCCS(=O)(=O)[O-])[C@H]1CC[C@H]2[C@@H]3[C@H](O)C[C@@H]4C[C@H](O)CC[C@]4(C)[C@H]3C[C@H](O)[C@]12C
- 3'-phosphoadenylyl sulfate (MNXM1104555; chebi:58339), C10H11N5O13P2S, charge -4, SMILES NC1=NC=NC2=C1N=CN2[C@@H]1O[C@H](COP(=O)([O-])OS(=O)(=O)[O-])[C@@H](OP(=O)([O-])[O-])[C@H]1O
- H(+) (MNXM1; mnx:PROTON), H, charge 1, SMILES [H+]

The same reaction in each source database:
- BiGG: H+ + Adenosine 3',5'-bisphosphate + Taurocholic acid 3-sulfate = 3'-Phosphoadenylyl sulfate + Taurocholic acid C26H45NO7S

Names: Taurocholic acid sulfotransferase

Source identifiers: BiGG TCASULT
MetaNetX MNXR162915
